Published model iRS605_fixed: Pyrimidine metabolism
Organism: an organism that the file does not name
1 reaction.
The model file names no subsystems; reactions are grouped by the subsystem or pathway that their identifiers have in BiGG, VMH, KEGG or MetaCyc, so a group may be only a fragment of its pathway.

reaction | equation | compartment | EC | gene rule | PMID
URIK3: uridine kinase (ITP:Uridine) | ITP + Uridine => H+ + IDP + UMP | cytosol | 2.7.1.48 | - | -